Organism: Homo sapiens
Type: enzyme
Location: Cytoplasm
General function: Involved in protein binding
Specific function: May be required for activation of the latent NADPH oxidase (necessary for superoxide production)
Domains: PX (PF00787), SH3_1 (PF00018), p47_phox_C (PF08944)

Associated metabolites
NADPH

Gene Ontology
Function: phospholipid binding; lipid binding; phosphoinositide binding; protein binding; binding
Process: cell communication; cellular process

References
PMID 12853948

Protein: Putative neutrophil cytosol factor 1C (gene NCF1C, UniProt A8MVU1, HMDBP08895, locus 7q11.23); also called NCF-1C, Putative SH3 and PX domain-containing protein 1C